MNXR120242: 3-oxoacyl-[acyl-carrier-protein] reductase

Reaction: a (3R,7Z)-3-hydroxy-hexadec-7-enoyl-[acp] (MNXM147903) + NADP(+) (MNXM5) = a (7Z)-3-oxo-hexadec-7-enoyl-[acp] (MNXM147908) + H(+) (MNXM1) + NADPH (MNXM738702)
Mass and charge balanced.
Compounds:
- a (3R,7Z)-3-hydroxy-hexadec-7-enoyl-[acp] (MNXM147903; metacycM:3R-7Z-3-hydroxy-hexadec-7-enoyl-ACPs), C30H53N3O10PS*2, charge -1, SMILES [*]N[C@@H](COP(=O)([O-])OCC(C)(C)[C@@H](O)C(=O)NCCC(=O)NCCSC(=O)C[C@H](O)CCC/C=C\CCCCCCCC)C([*])=O
- NADP(+) (MNXM5; chebi:58349), C21H25N7O17P3, charge -3, SMILES NC(=O)C1=CC=C[N+]([C@@H]2O[C@H](COP(=O)([O-])OP(=O)([O-])OC[C@H]3O[C@@H](N4C=NC5=C4N=CN=C5N)[C@H](OP(=O)([O-])[O-])[C@@H]3O)[C@@H](O)[C@H]2O)=C1
- a (7Z)-3-oxo-hexadec-7-enoyl-[acp] (MNXM147908; metacycM:7Z-3-oxo-hexadec-7-enoyl-ACPs), C30H51N3O10PS*2, charge -1, SMILES [*]N[C@@H](COP(=O)([O-])OCC(C)(C)[C@@H](O)C(=O)NCCC(=O)NCCSC(=O)CC(=O)CCC/C=C\CCCCCCCC)C([*])=O
- H(+) (MNXM1; mnx:PROTON), H, charge 1, SMILES [H+]
- NADPH (MNXM738702; chebi:57783), C21H26N7O17P3, charge -4, SMILES NC(=O)C1=CN([C@@H]2O[C@H](COP(=O)([O-])OP(=O)([O-])OC[C@H]3O[C@@H](N4C=NC5=C4N=CN=C5N)[C@H](OP(=O)([O-])[O-])[C@@H]3O)[C@@H](O)[C@H]2O)C=CC1
EC numbers: 1.1.1.100 (3-oxoacyl-[acyl-carrier-protein] reductase)

The same reaction in each source database:
- MetaCyc RXN-16622: a (3R,7Z)-3-hydroxy-hexadec-7-enoyl-[acp] + NADP+ <= a (7Z)-3-oxo-hexadec-7-enoyl-[acp] + NADPH + H+
- ModelSEED rxn42301: NADP + 3R-7Z-3-hydroxy-hexadec-7-enoyl-ACPs = NADPH + H+ + 7Z-3-oxo-hexadec-7-enoyl-ACPs
